# T-box(Arg) regulon

Organism: Lactobacillus johnsonii NCC 533
Source: RegPrecise 3
Regulator type: RNA regulatory element
Size: 1 genes in 1 operons
Method: comparative genomics reconstruction; positions are relative to the first gene's start codon

Regulated operons:
Operon argS
  Element: AAAAGGTTAAAAGTA... at -214 (score 76.1)
  argS (LJ0686): Arginyl-tRNA synthetase (EC 6.1.1.19)

Biological process: Amino acid metabolism
Effector: Arg-tRNA
Regulator family: RF00230
Regulog: T-box(Arg) - Lactobacillaceae
